Pathway: LPS lipid A biosynthesis
Organism: Citrobacter koseri (strain ATCC BAA-895 / CDC 4225-83 / SGSC4696)

Class: Bacterial outer membrane biogenesis

Member: Bifunctional protein GlmU, gene glmU (CKO_00067), UniProt A8ACN3, EC 2.7.7.23, 2.3.1.157
  alpha-D-glucosamine 1-phosphate + acetyl-CoA = N-acetyl-alpha-D-glucosamine 1-phosphate + CoA + H(+) [RHEA:13725]
  N-acetyl-alpha-D-glucosamine 1-phosphate + UTP + H(+) = UDP-N-acetyl-alpha-D-glucosamine + diphosphate [RHEA:13509]
  Cofactors: Mg(2+)
  Location: Cytoplasm
  Function: Catalyzes the last two sequential reactions in the de novo biosynthetic pathway for UDP-N-acetylglucosamine (UDP-GlcNAc). The C-terminal domain catalyzes the transfer of acetyl group from acetyl coenzyme A to glucosamine-1-phosphate (GlcN-1-P) to produce N-acetylglucosamine-1-phosphate (GlcNAc-1-P), which is converted into UDP-GlcNAc by the transfer of uridine 5-monophosphate (from uridine 5-triphosphate), a reaction catalyzed by the N-terminal domain.
  Evidence for the pathway: by sequence model
